Benzoquinones
Homo sapiens, Comparative Toxicogenomics Database, MeSH D016227

Interactions in context:
- APEX1 protein results in increased reduction of and results in increased susceptibility to Benzoquinones (PMID 10190555)
- Benzoquinones analog affects the reaction [SULT2A1 protein results in increased sulfation of Dehydroepiandrosterone] (PMID 24059442)
- Benzoquinones analog binds to and results in increased oxidation of SULT2A1 protein (PMID 24059442)
- Benzoquinones analog inhibits the reaction [adenosine 3'-phosphate-5'-phosphate binds to SULT2A1 protein] (PMID 24059442)
- Benzoquinones analog inhibits the reaction [SULT2A1 protein results in increased sulfation of Dehydroepiandrosterone] (PMID 24059442)
- Dehydroepiandrosterone inhibits the reaction [Benzoquinones analog inhibits the reaction [adenosine 3'-phosphate-5'-phosphate binds to SULT2A1 protein]] (PMID 24059442)
